Organism: Homo sapiens

Regulation collected from pathway and interaction resources:
- TGFB1 (Transforming growth factor beta-1 proprotein) activates [this gene product] [ACSN, Wang; PMID 11133108, 14557817, 15548370, 16474430, 16607286, 17934056, 18403754, 19010789, 19920116, 20519943, 21900405]
- PDGFRA (Platelet-derived growth factor receptor alpha) acts on [this gene product] [CellCall, HINT, HPRD, IntAct, Lit-BM-17, PhosphoPoint, Wang; PMID 11297552, 15767546, 2544881, 7679113, 25241761]
- SPARC (SPARC) inhibits [this gene product] [CellChatDB-cofactors, HPRD, InnateDB; PMID 1311092, 9692901]
- EGR1 (Early growth response protein 1) activates [this gene product] [SPIKE; PMID 12384981]
- Signalling regulators without a cited paper, each inhibits [this gene product]: ARHGAP35, RHOA [Wang]
- Signalling regulators without a cited paper, each activates [this gene product]: NME2, PDGFB [Wang]
- EGR1 (Early growth response protein 1) induces transcription of [this gene product] [DoRothEA-A, ExTRI, HOCOMOCO, HTRI, HTRIdb, NTNU.Curated, PAZAR, ReMap, DoRothEA confidence A; PMID 10364563, 10446131, 10982796, 11348873, 15297375, 16103054, 7499234, 9242190, 9321833, 9351401, 9453298, 9616225]
- SP1 (Transcription factor Sp1) induces transcription of [this gene product] [ExTRI, HTRI, HTRIdb, NTNU.Curated, DoRothEA confidence D; PMID 10364563, 11823426, 15297375, 22964636, 7499234, 9321833, 9351401, 9453298]
- WT1 (Wilms tumor protein) represses transcription of [this gene product] [DoRothEA-A, ExTRI, HOCOMOCO, HTRI, HTRIdb, TRRUST, DoRothEA confidence A; PMID 1332065, 1429549, 15297375, 22902878, 7535092, 7845666, 7927908, 8415628]
- KLF5 (Krueppel-like factor 5) induces transcription of [this gene product] [ExTRI, NTNU.Curated; PMID 14573617, 15098654, 15668237, 16102021, 16224062, 21953463]
- LRRFIP1 (Leucine-rich repeat flightless-interacting protein 1) represses transcription of [this gene product] [ExTRI, NTNU.Curated; PMID 10364563, 15297375]
- ESR2 (Estrogen receptor beta) induces transcription of [this gene product] [HTRI, HTRIdb, DoRothEA confidence D; PMID 20034404]
- ETS1 (Protein C-ets-1) induces transcription of [this gene product] [ExTRI, NTNU.Curated; PMID 15297375]
- FOS (Protein c-Fos) induces transcription of [this gene product] [GEREDB, KEGG; PMID 1333990]
- FOXF2 (Forkhead box protein F2) represses transcription of [this gene product] [TRRUST, DoRothEA confidence D; PMID 19562724]
- FOXM1 (Forkhead box protein M1) induces transcription of [this gene product] [ORegAnno, DoRothEA confidence D; PMID 25869208]
- FOXO1 (Forkhead box protein O1) regulates transcription of [this gene product] [TRRUST; PMID 19244250]
- HOXB7 (Homeobox protein Hox-B7) induces transcription of [this gene product] [TRRUST, DoRothEA confidence D; PMID 21183939]
- NFKB1 (Nuclear factor NF-kappa-B p105 subunit) induces transcription of [this gene product] [ExTRI, GEREDB, KEGG; PMID 14573617]
- SMAD1 (SMAD family member 1) represses transcription of [this gene product] [ExTRI, NTNU.Curated; PMID 22964636]
- SMAD5 (SMAD family member 5) represses transcription of [this gene product] [NTNU.Curated; PMID 22964636]
- hsa-miR-221 targets the mRNA of [this gene product] [miRTarBase; PMID 32898999]
- hsa-miR-29a-5p targets the mRNA of [this gene product] [miRTarBase; PMID 31482267]
- hsa-miR-29b targets the mRNA of [this gene product] [miRTarBase; PMID 23354167]
- Small molecules without a cited paper, each acts on [this gene product]: 5329102 [CancerDrugsDB]
- Binding partners, no direction known: [this gene product] [DIP, HINT, HPRD; PMID 20534510, 10681572]

Intercellular roles and location: extracellular, intracellular, ligand, ligand regulator, secreted
SIGNOR pathways: Rhabdomyosarcoma
SignaLink pathways: Receptor tyrosine kinase

Target: PDGFA
Identifier: P04085
Protein name: Platelet-derived growth factor subunit A